EC 1.13.11.49: chlorite O2-lyase (BRENDA) (part 1 of 3)
Synonyms: chlorite dismutase, CLD, Cyan7425_1434, dimutase, chlorite, HemQ, Pfam chlorite dismutase, PitA
BRENDA pathways: non-pathway related
MetaCyc pathways: chlorate reduction; perchlorate reduction

Protein in Nitrospira defluvii: studied in [Maixner 2008, Hofbauer 2012]; cld (B3U4H7) [Kostan 2010, Hofbauer 2014, Suendermann 2014]
Reaction and mechanism in Nitrospira defluvii: chloride + O2 = chlorite (reaction mechanism and active site structure, Arg173 plays a key role in (i) controlling of ligand and substrate access and binding and (ii) in chlorite dismutation reaction, overview) [Kostan 2010]
Natural substrates and products in Nitrospira defluvii: chloride + O2 <=> chlorite (chlorite dismutase is a unique heme enzyme which transforms chlorite to chloride and molecular oxygen) [Kostan 2010]; chlorite -> chloride + O2 [Hofbauer 2012, Hofbauer 2014]; upon reduction of chlorite, hypochlorite is formed and kept in the reaction sphere for recombination with the oxoiron(IV) group of Compound I. Approximately one molecule of HOCl per 100 full cycles escapes and reacts with both the prosthetic group and the protein moiety, leading to irreversible inactivation of Cld is observed which is more pronounced with an increase in pH. HOCl traps like methionine can rescue the enzyme from inactivation [Hofbauer 2014]
Substrates and products in Nitrospira defluvii: chlorite => chloride + O2 [Maixner 2008]; chloride + O2 <=> chlorite (Arg173 plays a key role in (i) controlling of ligand and substrate access and binding and (ii) in chlorite dismutation reaction, mechanism, overview. The flexible residue modulates the electrostatic potential and size of the active site entrance and might be involved in keeping transiently formed hypochlorite in place for final molecular oxygen and chloride formation) [Kostan 2010]; chlorite binding to ferric Cld occurs spontaneously and residue Arg173 is important for recognition and to impair hypochlorite leakage from the reaction sphere [Suendermann 2014]
Cofactors in Nitrospira defluvii: heme [Kostan 2010]
Metals and ions in Nitrospira defluvii: CN- (binding kinetics of wild-type and mutant enzymes, overview) [Kostan 2010]; Fe2+ (heme protein) [Kostan 2010]
Activators (+) in Nitrospira defluvii: presence of methionine can partly rescue inactivation during the reaction [Hofbauer 2014]
KM in Nitrospira defluvii: 15.8 mM for Chlorite [Maixner 2008]; steady-state, pre-steady-state, and transient-state kinetics, overview [Kostan 2010]; 0.057 mM for Chlorite (pH 7.0, 30°C, recombinant wild-type enzyme) [Kostan 2010]; 0.107 mM for Chlorite (pH 7.0, 30°C, recombinant mutant R137A) [Kostan 2010]; 0.818 mM for Chlorite (pH 7.0, 30°C, recombinant mutant R137K) [Kostan 2010]; steady-state kinetics, overview [Hofbauer 2012]; 0.069 mM for Chlorite (wild-type, pH 7.0, 30°C) [Hofbauer 2014]; 0.09 mM for Chlorite (mutant R173A, pH 7.0, 30°C) [Hofbauer 2014]; 0.898 mM for Chlorite (mutant R173K, pH 7.0, 30°C) [Hofbauer 2014]
kcat in Nitrospira defluvii: 960 s-1 for Chlorite [Maixner 2008]; 7.1 s-1 for Chlorite (pH 7.0, 30°C, recombinant mutant R137A) [Kostan 2010]; 21 s-1 for Chlorite (pH 7.0, 30°C, recombinant mutant R137K) [Kostan 2010]; 35 s-1 for Chlorite (pH 7.0, 30°C, recombinant wild-type enzyme) [Kostan 2010]; 2.8 s-1 for Chlorite (mutant R173A, pH 7.0, 30°C) [Hofbauer 2014]; 14 s-1 for Chlorite (mutant R173K, pH 7.0, 30°C) [Hofbauer 2014]; 43 s-1 for Chlorite (wild-type, pH 7.0, 30°C) [Hofbauer 2014]
kcat/KM in Nitrospira defluvii: 25000 mM-1 s-1 for Chlorite (pH 7.0, 30°C, recombinant mutant R137K) [Kostan 2010]; 66000 mM-1 s-1 for Chlorite (pH 7.0, 30°C, recombinant mutant R137A) [Kostan 2010]; 600000 mM-1 s-1 for Chlorite (pH 7.0, 30°C, recombinant wild-type enzyme) [Kostan 2010]; 15 mM-1 s-1 for Chlorite (mutant R173K, pH 7.0, 30°C) [Hofbauer 2014]; 31 mM-1 s-1 for Chlorite (mutant R173A, pH 7.0, 30°C) [Hofbauer 2014]; 620 mM-1 s-1 for Chlorite (wild-type, pH 7.0, 30°C) [Hofbauer 2014]
Function in Nitrospira defluvii: evolution (active site conservation and evolution of Cld, overview) [Kostan 2010]; Candidatus Nitrospira defluvii is a key nitrifier in biological wastewater treatment, molecular mechanism of chlorite detoxification, overview. The residue corresponding to Arg173 is conserved in all known active forms of Cld and propose it as a marker for Cld activity in yet uncharacterized Cld-like proteins [Kostan 2010]; conformational and thermal stability of recombinant pentameric Cld from Nitrospira defluvii, overview [Hofbauer 2012]
Variants in Nitrospira defluvii: R173A (site-directed mutagenesis, the mutant shows reduced activity compared to the wild-type enzyme, structure determination and comparison to the wild-type enzyme) [Kostan 2010]; R173K (site-directed mutagenesis, the mutant shows reduced activity compared to the wild-type enzyme, structure determination and comparison to the wild-type enzyme) [Kostan 2010]; R173A (mutation increases the extent of irreversible inactivation. In the presence of the hypochlorite traps methionine, monochlorodimedone, and 2-[6-(4-aminophenoxy)-3-oxo-3H-xanthen-9-yl]benzoic acid, the extent of chlorite degradation and release of molecular oxygen is significantly increased, whereas heme bleaching and oxidative modifications of the protein are suppressed) [Hofbauer 2014]; R173K (mutation increases the extent of irreversible inactivation. In the presence of the hypochlorite traps methionine, monochlorodimedone, and 2-[6-(4-aminophenoxy)-3-oxo-3H-xanthen-9-yl]benzoic acid, the extent of chlorite degradation and release of molecular oxygen is significantly increased, whereas heme bleaching and oxidative modifications of the protein are suppressed) [Hofbauer 2014]; R173A (leakage of hypochlorite during the reaction is higher than that in the wild-type protein) [Suendermann 2014]
Subunits in Nitrospira defluvii: homopentamer (each monomer of NdCld is characterized by two topologically equivalent four-stranded antiparallel beta-sheets forming a beta-barrel, flanked on both sides by six alpha-helices, overview) [Kostan 2010]; pentamer (conformational and thermal stability of recombinant pentameric Cld from Nitrospira defluvii, overview) [Hofbauer 2012]
pH optimum in Nitrospira defluvii: 7 (assay at) [Kostan 2010]; 5.5 [Hofbauer 2012]; KM value is independent of pH [Hofbauer 2014]; 4.5 (mutants R173A and R173K) [Hofbauer 2014]; 5.5 (wild-type) [Hofbauer 2014]
Temperature optimum in Nitrospira defluvii: 25-30 °C (assay at) [Kostan 2010]; 25 °C (assay at) [Hofbauer 2012]
Temperature range in Nitrospira defluvii: 30-90 °C (activity range) [Hofbauer 2012]
pH stability in Nitrospira defluvii: 3-10 (the pentameric enzyme is very stable between pH 3 and 10 with Tm=92°C at pH 7.0) [Hofbauer 2012]; 7 (purified recombinant enzyme, stable) [Hofbauer 2012]
Thermal stability in Nitrospira defluvii: conformational and thermal stability of recombinant pentameric Cld from Nitrospira defluvii, overview [Hofbauer 2012]; 40 °C (purified recombinant enzyme, stable up to) [Hofbauer 2012]; 50 °C (purified recombinant enzyme, 80% activity remaining) [Hofbauer 2012]; 70 °C (purified recombinant enzyme, 36% activity remaining) [Hofbauer 2012]; 90 °C (purified recombinant enzyme, inactivation) [Hofbauer 2012]
Crystal structure in Nitrospira defluvii: purified recombinant His-tagged wild-type and mutant enzymes with bound cyanide, 22°C, sitting drop vapour diffusion method, X-ray diffraction structure determination and analysis at 1.85-2.70 A resolution [Kostan 2010]; molecular dynamics simulations for binding of cyanide, chlorite, and hypochlorite with the enzyme in the ferrous, ferric, and compound I state. During reaction, a large portion of hypochlorite escapes from the heme cavity and enters the bulk phase. Leakage of hypochlorite in the mutant R173A is higher than that in the wild-type protein [Suendermann 2014]
Cloning in Nitrospira defluvii: expression in Escherichia coli BL21 [Maixner 2008]; phylogenetic analysis, expression of N-terminally His-tagged wild-type and mutant enzymes in Escherichia coli strain BL21(DE3) [Kostan 2010]; recombinant expression of the enzyme without the N-terminal signal, but with N-terminal TEV-cleavable Strep-II tag in Escherichia coli strain Tuner (DE3) [Hofbauer 2012]; expresssion in Escherichia coli [Hofbauer 2014]
Purification in Nitrospira defluvii: recombinant N-terminally His-tagged wild-type and mutant enzymes from Escherichia coli strain BL21(DE3) by nickel affinity chromatography and gel filtration [Kostan 2010]; recombinant Strep-tagged enzyme from Escherichia coli strain Tuner (DE3) by affinity chromatography, the Strep-II-tag is fully cleaved off using TEV-protease, followed by gel filtration [Hofbauer 2012]
Application in Nitrospira defluvii: environmental protection (bacteria with Cld play significant roles in the bioremediation of industrially contaminated sites and also in wastewater treatment) [Kostan 2010]; environmental protection (the enzyme from Nitrospira defluvii is an interesting candidate for bioremediation of chlorite) [Hofbauer 2012]
Names used in Nitrospira defluvii: CLD [Maixner 2008, Kostan 2010, Hofbauer 2012, Hofbauer 2014, Suendermann 2014]; chlorite dismutase [Kostan 2010, Hofbauer 2012]

Protein in Dechloromonas aromatica: RCB [Goblirsch 2009]; studied in [Lee 2008, Streit 2010, Dassama 2012, Blanc 2013, Geeraerts 2018, Geeraerts 2020]; Daro_2580 (Q47CX0) [Geeraerts 2017]
Natural substrates and products in Dechloromonas aromatica: chlorite -> chloride + O2 [Goblirsch 2009, Blanc 2013]; chlorite -> chloride + O2 (product: highly specific (no 18O from 18O-labeled water), no other side products with 18O-labeled ClO2- detectable) [Lee 2008]; chloride + O2 <=> chlorite (chlorite dismutase catalyzes O2 release from chlorite with exquisite efficiency and specificity) [Streit 2010]; chlorite -> chloride + O2 (the heme enzyme rapidly converts chlorite to chloride and O2, suggesting a simple approach to overcoming both the technical difficulties in the systematic variation of the O2 concentration and its modest solubility) [Dassama 2012]; chloride + O2 -> chlorite [Geeraerts 2018, Geeraerts 2020]
Substrates and products in Dechloromonas aromatica: 2,2'-azino-bis(3-ethylbenzthiazoline-6-sulfonic acid) is a diagnostic for peroxidase reactivity, 100 mM phosphate buffer (pH 6.8) and citrate phosphate buffer (pH 4.0); product: no relevant peroxidase reactivity products, only in the presence of oxidant peroxyacetic acid peroxidase reactivity products are obtained (1.6 equivalents per mol oxidant) [Lee 2008]; guaiacol is a diagnostic for peroxidase reactivity, 100 mM phosphate buffer (pH 6.8) and citrate phosphate buffer (pH 4.0); product: no relevant peroxidase reactivity products, only in the presence of oxidant peroxyacetic acid peroxidase reactivity products are obtained (1.6 equivalents per mol oxidant) [Lee 2008]; monochlorodimedone is a diagnostic for halogenation reactivity, 100 mM phosphate buffer (pH 6.8) and citrate phosphate buffer (pH 4.0); product: no halogenation is observed, not even when Cl-, Br-, or I- are added in excess (10 mM) under the same conditions or when oxidants such as peroxyacetic acid or H2O2 are added [Lee 2008]; peroxyacetic acid with chlorite; product: in excess of peroxyacetic acid the formation of two high-valent ferryl intermediates can be observed with stopped-flow UV-vis spectrophotometry in 0.1 M sodium phosphate buffer, pH 7.0, 10°C and with electron paramagnetic resonance in 20% ethylene glycol, 80% 0.010 M phosphate buffer, pH 7.14, addition of substrate and enzyme at 4°C, flash freezing in liquid N2 for analysis [Lee 2008]; thioanisole is a diagnostic for peroxygenase reactivity, 100 mM phosphate buffer (pH 6.8) and citrate phosphate buffer (pH 4.0); product: no relevant sulfoxide products that would point to peroxygenase reactivity, only in the presence of oxidant peroxyacetic acid sulfoxide formation is observed (0.247 sulfoxide per mol oxidant) [Lee 2008]; chloride + O2 <=> chlorite (chlorite dismutase catalyzes O2 release from chlorite with exquisite efficiency and specificity, the protonation state of the heme environment influences dioxygen formation. The reaction proceeds via an acid-base transition with pKa of 8.7, spectroscopic properties, ligand binding affinities, and steady-state kinetics, unique structure-activity model, overview) [Streit 2010]; chlorite -> chloride + O2 [Dassama 2012]
Cofactors in Dechloromonas aromatica: heme [Lee 2008, Streit 2010, Dassama 2012, Blanc 2013, Geeraerts 2017, Geeraerts 2018]
Metals and ions in Dechloromonas aromatica: Fe2+ (heme protein, formation of heme-hydroxide complexes, overview) [Streit 2010]; Fe2+ (heme enzyme) [Dassama 2012, Blanc 2013]; Iron (vibrational frequency correlations between either ny(FeIII-F) or ny(FeIII-OH) and ny(FeII-His) orthogonalize proximal and distal effects on the bonding between iron and exogenous pi-donor ligands) [Geeraerts 2017]
Inhibitors (-) in Dechloromonas aromatica: no product inhibition by O2 or chloride at millimolar concentrations [Dassama 2012]; suicide inactivation by oxidative heme destruction [Blanc 2013]; chloride (upon cooperative binding of Cl-, Cld remains pentacoordinate and high-spin) [Geeraerts 2017]; fluoride (fluoride coordinates to the heme iron in Cld exhibiting ny(FeIII-F) band at 390 per cm. Strong H-bond donation happens to the F- ligand) [Geeraerts 2017]; cyanide (strong, competitive inhibitor) [Geeraerts 2018]
KM in Dechloromonas aromatica: steady-state kinetics, and steady-state pH-rate profiles, overview [Streit 2010]; kinetic mechanism, overview [Dassama 2012]; transient kinetic studies with wild-type and mutant enzymes, and steady-state kinetics, overview [Blanc 2013]
kcat in Dechloromonas aromatica: 200000 s-1 for Chlorite (pH 5.2, 4°C) [Dassama 2012]; 23000 s-1 for chloride (at pH 6.0 and 25°C) [Geeraerts 2018]
kcat/KM in Dechloromonas aromatica: 40000 mM-1 s-1 for chloride (at pH 6.0 and 25°C) [Geeraerts 2018]
Function in Dechloromonas aromatica: active and inactive enzyme forms dependent on the protonation status, overview [Streit 2010]; the enzyme is capable of approximately 17000 turnovers per heme before undergoing irreversible inactivation due to oxidative damage to the heme [Dassama 2012]; physiological function (the enzyme detoxifies the chlorite that results from chlorate respiration in bacteria and would otherwise accumulate in the cell and kill the organism. The reaction must be fast in order to serve its biological function: the homopentameric enzyme from Dechloromonas aromatica is one of the fastest and most efficient chlorite O2-lyases yet studied. The enzyme can support the generation of tens-of-millimolar O2 on the millisecond timescale) [Dassama 2012]; malfunction (the W155F mutation of the enzyme appears to disturb both the relatively higher heme affinity and pentameric oligomerization state common to the wild-type enzyme, mutant W156F, and mutant W227F) [Blanc 2013]
Post-translational modification in Dechloromonas aromatica: nitrosylation (the enzyme forms ferric nitrosyl and ferrous nitrosyl complexes) [Geeraerts 2020]
Variants in Dechloromonas aromatica: W155F (site-directed mutagenesis, mutation of a conserved residue on the proximal side of the heme causes a loss of the characteristic pentameric oligomerization state, secondary structure, and heme binding properties of the wild-type protein. Conversion to an inactive, heme-free form is accelerated by dilution) [Blanc 2013]; W156F (site-directed mutagenesis, mutation of a conserved residue on the proximal side of the heme causes a loss of the characteristic pentameric oligomerization state, secondary structure, and heme binding properties of the wild-type protein. Conversion to an inactive, heme-free form is accelerated by dilution) [Blanc 2013]; W227F (site-directed mutagenesis, mutation of a conserved residue on the proximal side of the heme, but W227F retains many properties of the wild-type protein, the mutant reacts with peracetic acid at pH 6.0-8.0, overview) [Blanc 2013]; R183Q (mutant does not bind OH- under conditions where the wild-type enzyme is completely converted to the heme hydroxide. Mutant does not bind F-) [Geeraerts 2017]; W227F (mutant does not bind OH- under conditions where the wild-type enzyme is completely converted to the heme hydroxide. Mutant does not bind F-) [Geeraerts 2017]
Subunits in Dechloromonas aromatica: homopentamer [Dassama 2012, Geeraerts 2018]; homodimer (2 * 28400, recombinant mutant W155F, SDS-PAGE) [Blanc 2013]; homodimer [Geeraerts 2020]
Molecular weight in Dechloromonas aromatica: 28400 Da (2 * 28400, recombinant mutant W155F, SDS-PAGE) [Blanc 2013]; 54000 Da (recombinant mutant W155F, gel filtration) [Blanc 2013]
pH optimum in Dechloromonas aromatica: no pH dependencies in the presence of guaiacol, thioanisole, and monochlorodimedone [Lee 2008]; 6.8 (assay at) [Streit 2010]; 5.8-7.9 (assay at) [Blanc 2013]
pH range in Dechloromonas aromatica: 4.5-10.5 (activity range, pH-rate profiles and pH-dependent ligand binding constants, active and inactive enzyme forms dependent on the protonation status, steady-state pH-rate profiles, overview) [Streit 2010]
Temperature optimum in Dechloromonas aromatica: 25 °C (assay at) [Streit 2010]; 20-25 °C (assay at) [Blanc 2013]
pH stability in Dechloromonas aromatica: 4-12 (the activity decreases dramatically below pH 5 and above pH 10, loss of activity is irreversible and accompanied by dramatic and rapid changes in the heme UV/vis chromophore, overview) [Streit 2010]
Stability in Dechloromonas aromatica: the enzyme is capable of approximately 17000 turnovers per heme before undergoing irreversible inactivation due to oxidative damage to the heme [Dassama 2012]
Oxidation stability in Dechloromonas aromatica: the enzyme is capable of approximately 17000 turnovers per heme before undergoing irreversible inactivation due to oxidative damage to the heme [Dassama 2012]
Crystal structure in Dechloromonas aromatica: recombinant protein, buffer-exchanged into 20 mM HEPES, pH 7.0, hanging-drop vapor diffusion, 16% PEG 8000, 0.2 M calcium acetate, 90 mM MES, pH 6.5, 293 K, chrystals appear after 2 h, co-crystals with substrate analogues sodium nitrite and sodium cyanide under same conditions [Goblirsch 2009]
Cloning in Dechloromonas aromatica: the gene encoding mature Cld, secretion peptide removed and replaced with an N-terminal Met residue, is expressed in untagged form from the pET41a vector in Tuner(DE3) Escherichia coli cells [Streit 2010]; expressed in Escherichia coli Tuner (DE3) cells [Geeraerts 2020]
Purification in Dechloromonas aromatica: recombinant mature Cld from Tuner(DE3) Escherichia coli cells by anion exchange chromatography and gel filtration [Streit 2010]; anion exchange column chromatography and S-200 HR gel filtration [Geeraerts 2020]; Ni-NTA Sepharose column chromatography [Geeraerts 2020]
Application in Dechloromonas aromatica: molecular biology (use of the heme enzyme for the rapid, in situ generation of O2 at concentrations far exceeding 2 mM in coupled enzyme reaction systems to study O consumption or O2 involving reaction steps. Catalytic concentrations of chlorite O2-lyase can be used to initiate the reaction of an O2-utilizing (metallo)enzyme by rapid mixing with the highly soluble, non-volatile ClO2, rather than with the sparingly soluble, gaseous O2, e.g. activation of the beta2 subunit of class Ic ribonucleotide reductase from Chlamydia trachomatis by mixing its MnII/FeII complex with ClO2- in the presence of chlorite O2-lyase, overview) [Dassama 2012]
Names used in Dechloromonas aromatica: chlorite dismutase [Goblirsch 2009, Lee 2008, Streit 2010, Dassama 2012, Blanc 2013, Geeraerts 2018, Geeraerts 2020]; CLD [Goblirsch 2009, Lee 2008, Streit 2010, Dassama 2012, Blanc 2013, Geeraerts 2018, Geeraerts 2020]

Protein in Azospira oryzae: studied in [Van Ginkel 1996, Hagedoorn 2002, de Geus 2008, Pueschmann 2021, Mobilia 2017, Mahor 2020a]; E2DI02 [de Geus 2009, Mahor 2020b]
Natural substrates and products in Azospira oryzae: chlorite -> chloride + O2 [Van Ginkel 1996, Mahor 2020a, Mahor 2020b]; chlorite -> chloride + O2 (catalytic mechanism via ferryl species and ClO--anion) [de Geus 2009]; chloride + O2 -> chlorite [Pueschmann 2021, Mobilia 2017]
Substrates and products in Azospira oryzae: chlorite -> chloride + O2 [Hagedoorn 2002]; chlorite => chloride + O2 [de Geus 2008]; peracetic acid + O2 -> ? [Pueschmann 2021]; chlorite -> chloride + O2 (the enzyme is highly specific for chlorite) [Mahor 2020b]; the enzyme can reversibly bind acetate to form a green colored high spin ferric complex [Mahor 2020b]
Cofactors in Azospira oryzae: heme [de Geus 2009, Pueschmann 2021, Mahor 2020a, Mahor 2020b]
Metals and ions in Azospira oryzae: Iron (contains 0.7 atoms of heme-iron per monomer) [Van Ginkel 1996]; Iron (spectroscopic evidence is presented for a proximal histidine coordinating the heme iron center of the enzyme. The bond between the proximal histidine and the iron is weak and can be broken upon binding of NO. The midpoint potential, Em (Fe3+/2+) = -23 mV) [Hagedoorn 2002]; Fe2+ (activating compound) [de Geus 2009]
Inhibitors (-) in Azospira oryzae: azide [Van Ginkel 1996]; Chlorite (decrease of activity above 20 mM, complete inhibition at 225 mM) [Van Ginkel 1996]; cyanide [Van Ginkel 1996]; hydroxylamine (complete loss of activity) [Van Ginkel 1996]
KM in Azospira oryzae: 0.36 mM for chloride (at pH 7.0 and 22°C) [Mobilia 2017]
kcat/KM in Azospira oryzae: 2300 mM-1 s-1 for chloride (at pH 7.0 and 22°C) [Mobilia 2017]
Specific activity in Azospira oryzae: 1.982 µmol/min/mg [Van Ginkel 1996]; 1500 µmol/min/mg (100 mM K3PO4 (pH 7.0), 25°C, oxygen removal by bubbling with high-purity argon, measurement with modified Clarke electrode) [de Geus 2009]; 4.96 µmol/min/mg (in 100 mM acetate buffer, at pH 5.0 and 20°C) [Mahor 2020b]; 8.27 µmol/min/mg (in 100 mM citrate phosphate buffer, at pH 5.0 and 20°C) [Mahor 2020b]; 8.52 µmol/min/mg (in 100 mM potassium phosphate buffer, at pH 7.0 and 20°C) [Mahor 2020b]
Variants in Azospira oryzae: R183a (the mutation results in the loss of the ability to bind acetate) [Mahor 2020b]
Subunits in Azospira oryzae: x * 32000, SDS-PAGE [Van Ginkel 1996]; hexamer (6 * 30000, multiple anomalous dispersion crystal structure, one heme per monomer (histidine 170 axial heme ligand), arginine 183 probably with essential role in substrate positioning and activation, activity of the hexamer not measurable because of the presence of the thiocyanate inhibitor, each monomer appears to be acting on its own, therefore, different quaternary states may be biologically relevant depending on protein concentration, pH, or other factors) [de Geus 2009]; monomer (1 * 30420 without heme, 1 * 31032 with heme) [de Geus 2009]; pentamer (5 * 30000 Da, tandem mass spectrometry, native mass spectrometry, active state in solution) [de Geus 2009]; tetramer (4 * 30000 Da, elution position on a gel-filtration column using Stokes radius to determine molecular weight points to globular tetramer, collisional activation of the ions ejects one monomer of the pentamer, so that low-charged tetramer counter complex ions are also observed with native mass spectrometry) [de Geus 2009]; homopentamer or homohexamer (5 or 6 * 30300, calculated from amino acid sequence) [Mahor 2020a]; x * 30000, SDS-PAGE [Mahor 2020b]
Molecular weight in Azospira oryzae: 32000 Da (x * 32000, SDS-PAGE) [Van Ginkel 1996]; 140000 Da (gel filtration) [Van Ginkel 1996, Mahor 2020a]; 30000 Da (4 * 30000 Da, elution position on a gel-filtration column using Stokes radius to determine molecular weight points to globular tetramer, collisional activation of the ions ejects one monomer of the pentamer, so that low-charged tetramer counter complex ions are also observed with native mass spectrometry) [de Geus 2009]; 30000 Da (5 * 30000 Da, tandem mass spectrometry, native mass spectrometry, active state in solution) [de Geus 2009]; 30000 Da (6 * 30000, multiple anomalous dispersion crystal structure, one heme per monomer (histidine 170 axial heme ligand), arginine 183 probably with essential role in substrate positioning and activation, activity of the hexamer not measurable because of the presence of the thiocyanate inhibitor, each monomer appears to be acting on its own, therefore, different quaternary states may be biologically relevant depending on protein concentration, pH, or other factors) [de Geus 2009]; 30420 Da (monomer without heme, native mass spectrometry, enzyme buffer-exchanged to 50 mM ammonium acetate, pH 6.8, with centrifugal filter units with 30 kDa cutoff) [de Geus 2009]; 31030 Da (monomer with heme, native mass spectrometry, enzyme buffer-exchanged to 50 mM ammonium acetate, pH 6.8, with centrifugal filter units with 30 kDa cutoff) [de Geus 2009]; 31032 Da (1 * 30420 without heme, 1 * 31032 with heme) [de Geus 2009]; 155000 Da (pentamer, native mass spectrometry, native mass spectrometry, enzyme buffer-exchanged to 50 mM ammonium acetate, pH 6.8, with centrifugal filter units with 30 kDa cutoff) [de Geus 2009]
pH optimum in Azospira oryzae: 6 [Van Ginkel 1996]
pH range in Azospira oryzae: 5.5-7 (pH 5.5: about 85% of maximal activity, pH 7.0: about 40% of maximal activity) [Van Ginkel 1996]
Temperature optimum in Azospira oryzae: 30 °C [Van Ginkel 1996]
Stability in Azospira oryzae: Illumination of the recombinantly expressed enzyme with a high-intensity light source results in disruption of the bond between FeIII and the axial histidine. This leads to the enzyme losing its heme cofactor and changing its oligomeric state and loss of activity [Mahor 2020a]
Storage in Azospira oryzae: 4°C, 4 weeks, stable [Van Ginkel 1996]; 22°C, purified enzyme, 40 days, almost complete loss of activity [Mobilia 2017]; 4°C, purified enzyme, 90 days, almost complete loss of activity [Mobilia 2017]
Organic solvents in Azospira oryzae: acetic acid (acetate buffer pH 5.0 affects the enzyme stability. Prolonged incubation (2 h) results in a 90% activity loss) [Mahor 2020b]
Crystal structure in Azospira oryzae: sitting drop method [de Geus 2008]; thiocyanate inhibited enzyme with incorporated heme, crystals grown from well solution containing 100 mM Mes buffer (pH 5.5), 25% polyethylene glycol monomethyl ether 2000, 0.3 M KSCN, 5% glycerol, 160-260 mM (NH4)2SO4, before data collection crystals are soaked in a solution of the mother liquor including 16% glycerol, crystal is flash-frozen and kept at -173°C (100 K) for multiple anomalous dispersion (MAD) with synchrotron radiation [de Geus 2009]
Cloning in Azospira oryzae: expression in Escherichia coli [de Geus 2008]; enzyme gene chemically synthesized without signal sequence, cloned into vector pET28a with histidine tag and thrombin cleavage site (removed before crystallization), and overexpressed [de Geus 2009]; expressed in Escherichia coli [Pueschmann 2021]; expressed in Escherichia coli BL21(DE3) cells [Mobilia 2017, Mahor 2020b]; expressed in Escherichia coli BL21(DE3) pLysS cells [Mahor 2020a]
Purification in Azospira oryzae: HiLoad 16/60 Superdex 200 prep-grade column, equilibrated with 20 mM Tris-HCl (pH 7.5) and 135 mM NaCl to determin molecular Stokes radius [de Geus 2009]; Ni-Sepharose 6 column chromatography [Mahor 2020a]; Ni Sepharose 6 column chromatography [Mahor 2020b]
Names used in Azospira oryzae: chlorite dismutase [de Geus 2008, Pueschmann 2021, Mobilia 2017, Mahor 2020a, Mahor 2020b]; CLD [Pueschmann 2021, Mobilia 2017, Mahor 2020a, Mahor 2020b]

References:
[Van Ginkel 1996] Van Ginkel, C.G.; Rikken, G.B.; Kron, A.G.M.; Kengen, S.W.M. Purification and characterization of chlorite dismutase: a novel oxygen-generating enzyme (1996), Arch. Microbiol., 166, 321-326.
[Hagedoorn 2002] Hagedoorn, P.L.; De Geus, D.C.; Hagen, W.R. Spectroscopic characterization and ligand-binding properties of chlorite dismutase from the chlorate respiring bacterial strain GR-1 (2002), Eur. J. Biochem., 269, 4905-4911.
[de Geus 2008] de Geus, D.C.; Thomassen, E.A.; van der Feltz, C.L.; Abrahams, J.P. Cloning, expression, purification, crystallization and preliminary X-ray diffraction analysis of chlorite dismutase: a detoxifying enzyme producing molecular oxygen (2008), Acta Crystallogr. Sect. F, 64, 730-732.
[Maixner 2008] Maixner, F.; Wagner, M.; Luecker, S.; Pelletier, E.; Schmitz-Esser, S.; Hace, K.; Spieck, E.; Konrat, R.; Le Paslier, D.; Daims, H. Environmental genomics reveals a functional chlorite dismutase in the nitrite-oxidizing bacterium Candidatus Nitrospira defluvii (2008), Environ. Microbiol., 10, 3043-3056.
[Goblirsch 2009] Goblirsch, B.R.; Streit, B.R.; DuBois, J.L.; Wilmot, C.M. Crystallization and preliminary X-ray diffraction of chlorite dismutase from Dechloromonas aromatica RCB (2009), Acta Crystallogr. Sect. F, 65, 818-821.
[de Geus 2009] de Geus, D.C.; Thomassen, E.A.; Hagedoorn, P.L.; Pannu, N.S.; van Duijn, E.; Abrahamass spectrometry, J.P. Crystal structure of chlorite dismutase, a detoxifying enzyme producing molecular oxygen (2009), J. Mol. Biol., 387, 192-206.
[Lee 2008] Lee, A.Q.; Streit, B.R.; Zdilla, M.J.; Abu-Omar, M.M.; DuBois, J.L. Mechanism of and exquisite selectivity for O-O bond formation by the heme-dependent chlorite dismutase (2008), Proc. Natl. Acad. Sci. USA, 105, 15654-15659.
[Streit 2010] Streit, B.R.; Blanc, B.; Lukat-Rodgers, G.S.; Rodgers, K.R.; DuBois, J.L. How active-site protonation state influences the reactivity and ligation of the heme in chlorite dismutase (2010), J. Am. Chem. Soc., 132, 5711-5724.
[Kostan 2010] Kostan, J.; Sjoeblom, B.; Maixner, F.; Mlynek, G.; Furtmueller, P.G.; Obinger, C.; Wagner, M.; Daims, H.; Djinovic-Carugo, K. Structural and functional characterisation of the chlorite dismutase from the nitrite-oxidizing bacterium Candidatus Nitrospira defluvii: identification of a catalytically important amino acid residue (2010), J. Struct. Biol., 172, 331-342.
[Dassama 2012] Dassama, L.M.; Yosca, T.H.; Conner, D.A.; Lee, M.H.; Blanc, B.; Streit, B.R.; Green, M.T.; DuBois, J.L.; Krebs, C.; Bollinger, J.M. O2-evolving chlorite dismutase as a tool for studying O2-utilizing enzymes (2012), Biochemistry, 51, 1607-1616.
[Hofbauer 2012] Hofbauer, S.; Gysel, K.; Mlynek, G.; Kostan, J.; Hagmueller, A.; Daims, H.; Furtmueller, P.; Djinovic-Carugo, K.; Obinger, C. Impact of subunit and oligomeric structure on the thermal and conformational stability of chlorite dismutases (2012), Biochim. Biophys. Acta, 1824, 1031-1038.
[Blanc 2013] Blanc, B.; Rodgers, K.; Lukat-Rodgers, G.; Dubois, J. Understanding the roles of strictly conserved tryptophan residues in O2 producing chlorite dismutases (2013), Dalton Trans., 42, 3156-3169.
[Hofbauer 2014] Hofbauer, S.; Gruber, C.; Pirker, K.F.; Suendermann, A.; Schaffner, I.; Jakopitsch, C.; Oostenbrink, C.; Furtmueller, P.G.; Obinger, C. Transiently produced hypochlorite is responsible for the irreversible inhibition of chlorite dismutase (2014), Biochemistry, 53, 3145-3157 .
[Suendermann 2014] Suendermann, A.; Reif, M.M.; Hofbauer, S.; Obinger, C.; Oostenbrink, C. Investigation of ion binding in chlorite dismutases by means of molecular dynamics simulations (2014), Biochemistry, 53, 4869-4879 .
[Geeraerts 2017] Geeraerts, Z.; Rodgers, K.R.; DuBois, J.L.; Lukat-Rodgers, G.S. Active sites of O2-evolving chlorite dismutases probed by halides and hydroxides and new iron-ligand vibrational correlations (2017), Biochemistry, 56, 4509-4524 .
[Pueschmann 2021] Pueschmann, J.; Mahor, D.; de Geus, D.C.; Strampraad, M.J.F.; Srour, B.; Hagen, W.R.; Todorovic, S.; Hagedoorn, P.L. unique biradical intermediate in the mechanism of the heme enzyme chlorite dismutase (2021), ACS Catal., 11, 14533-14544 .
[Geeraerts 2018] Geeraerts, Z.; Celis, A.I.; Mayfield, J.A.; Lorenz, M.; Rodgers, K.R.; DuBois, J.L.; Lukat-Rodgers, G.S. Distinguishing active site characteristics of chlorite dismutases with their cyanide complexes (2018), Biochemistry, 57, 1501-1516 .
[Mobilia 2017] Mobilia, K.C.; Hutchison, J.M.; Zilles, J.L. Characterizing isozymes of chlorite dismutase for water treatment (2017), Front. Microbiol., 8, 2423 .
[Mahor 2020a] Mahor, D.; Pueschmann, J.; Adema, D.R.; Strampraad, M.J.F.; Hagedoorn, P.L. Unexpected photosensitivity of the well-characterized heme enzyme chlorite dismutase (2020), J. Biol. Inorg. Chem., 25, 1129-1138 .
[Mahor 2020b] Mahor, D.; Pueschmann, J.; van den Haak, M.; Kooij, P.J.; van den Ouden, D.L.J.; Strampraad, M.J.F.; Srour, B.; Hagedoorn, P.L. A traffic light enzyme acetate binding reversibly switches chlorite dismutase from a red- to a green-colored heme protein (2020), J. Biol. Inorg. Chem., 25, 609-620 .
[Geeraerts 2020] Geeraerts, Z.; Heskin, A.K.; DuBois, J.; Rodgers, K.R.; Lukat-Rodgers, G.S. Structure and reactivity of chlorite dismutase nitrosyls (2020), J. Inorg. Biochem., 211, 111203 .